ICAM2
Organism: Homo sapiens
Protein name: Intercellular adhesion molecule 2

Ligands in cell-cell communication lists:
1. ITGAL+ITGB2: listed by Baccin 2019 (via LIANA), ICELLNET (via LIANA); most lists have ligand and receptor the other way round
2. ITGB2 (Integrin beta-2): listed by CellChatDB (via LIANA), NicheNet v1; most lists have ligand and receptor the other way round; predicted
3. ITGAM (Integrin alpha-M): listed by NicheNet v1; most lists have ligand and receptor the other way round; predicted
4. TNFSF9 (Tumor necrosis factor ligand superfamily member 9): listed by NicheNet v1; predicted